Dasgupta2020 - Reduced model of receptor clusturing and aggregation (BioModels BIOMD0000000973)

Organism: Homo sapiens
Publication: PMID 32604803
Annotated as: NCIT:C77681, GO:0007596, GO:0070527

a simple kinetic mass-action-law-based model could be utilized to adequately describe clustering in response to activation both in 2D and in 3D

Compartments: Cell (size 1)

Species
- P: initial 10000; NCIT:C18106. Concentration of single receptor/particle
- N: initial 0; NCIT:C62344; NCIT:C18106. Concentration of receptor aggregate

Reactions
1. R1: P => (nothing)
   modifier: N (raises the rate)
   rate = Cell * R1_flux(k1, N, P)
   NCIT:C61470
2. R2: P => (nothing)
   rate = Cell * R2_flux(k2, P)
   NCIT:C62344
3. R3: (nothing) => P
   modifier: N (raises the rate)
   rate = Cell * R3_flux(k_1, N)
4. R4: (nothing) => N
   modifier: P (raises the rate)
   rate = Cell * R4_flux(k2, P)
   NCIT:C62344
5. R5: N => (nothing)
   rate = Cell * R5_flux(k_2, N)
6. R6: N => (nothing)
   rate = Cell * k3 * N
   NCIT:C62344

Rules and equations
- s = (ModelValue_6 - P) / N

Functions
- R2_flux(k2, p) = 2 * k2 * p^2
- R3_flux(k_1, n) = k_1 * n
- R4_flux(k2, p) = k2 * p^2
- R5_flux(k_2, n) = k_2 * n^2
- R1_flux(k1, n, p) = k1 * n * p

Parameters
k1 = 0.00021; k2 = 7.5e-06; k_1 = 6.6e-09; k_2 = 0.03; k3 = 1.16; p0 = 10000; ModelValue_6 (Initial for p0) = 10000

Initial assignments
- ModelValue_6 = p0